Organism: Homo sapiens
Location: Secreted; extracellular space; extracellular matrix
General function: Cell wall/membrane/envelope biogenesis
Specific function: Binds to type I, II, and IV collagens. This adhesion protein may play an important role in cell-collagen interactions. In cartilage, may be involved in endochondral bone formation
Domains: Fasciclin (PF02469)

## Associated metabolites
Calcium

## References
PMID 15489334, PMID 15372022, PMID 1388724, PMID 9054935, PMID 8077289, PMID 11501939, PMID 9463327, PMID 9497262, PMID 9780098, PMID 9799082, PMID 10660331, PMID 10425035, PMID 10328397, PMID 11024425, PMID 10865320, PMID 10837380, PMID 11413411, PMID 11297504, PMID 11923233, PMID 14597039, PMID 12782158, PMID 15531312, PMID 15623763, PMID 15790870, PMID 15838722, PMID 16652336, PMID 17013691, PMID 16541014, PMID 16636649

Protein: Transforming growth factor-beta-induced protein ig-h3 (gene TGFBI, UniProt Q15582, HMDBP07469, locus 5q31); also called Beta ig-h3, Kerato-epithelin, RGD-CAP, RGD-containing collagen-associated protein